Curated chemical-gene interactions, Comparative Toxicogenomics Database
Organism: Homo sapiens

The compound results in decreased expression of mRNA:
- BMP2 (PMID 19924377)

The compound affects the expression of protein:
- CD36 (PMID 23497794)

The compound results in decreased activity of protein:
- HMOX1 (PMID 23541843)

The compound results in increased expression of mRNA:
- HMOX1 (PMID 19924377)

The compound results in increased expression of protein:
- HMOX1 (PMID 19952508)

Interactions in context:
- the compound promotes the reaction [Glucose results in decreased expression of BMP2 mRNA] (PMID 19924377)
- the compound inhibits the reaction [cobaltiprotoporphyrin affects the expression of CXCL8 protein] (PMID 23497794)
- the compound inhibits the reaction [Lead inhibits the reaction [Tetrachlorodibenzodioxin results in increased activity of CYP1A1 protein]] (PMID 22120038)
- the compound inhibits the reaction [Mercuric Chloride inhibits the reaction [Tetrachlorodibenzodioxin results in increased activity of CYP1A1 protein]] (PMID 20837117)
- the compound inhibits the reaction [sodium arsenite inhibits the reaction [Tetrachlorodibenzodioxin results in increased expression of CYP1A1 mRNA]] (PMID 20188822)
- [the compound results in decreased activity of HMOX1 protein] promotes the reaction [Methylmercury Compounds results in decreased activity of CYP1A1 protein] (PMID 23541843)
- the compound inhibits the reaction [sodium arsenite inhibits the reaction [Tetrachlorodibenzodioxin results in increased activity of CYP1A2 protein]] (PMID 20188822)
- Glucose promotes the reaction [the compound results in increased expression of HMOX1 mRNA] (PMID 19924377)
- [the compound co-treated with Tetrachlorodibenzodioxin] results in increased expression of HMOX1 mRNA (PMID 20188822)
- [the compound results in decreased activity of HMOX1 protein] promotes the reaction [Methylmercury Compounds results in decreased susceptibility to Tetrachlorodibenzodioxin] (PMID 23541843)
- the compound inhibits the reaction [cobaltiprotoporphyrin affects the expression of SFRP1 protein] (PMID 23497794)

Effects on cell and tissue processes:
- the compound affects lipid biosynthetic process, in Bone Marrow, Leukocytes, Mononuclear (PMID 23497794)

Compound: tin mesoporphyrin (MeSH C055421)
